Compound: 9-cis-Retinoic acid
KEGG compound C15493

Properties:
- Formula: C20H28O2
- Exact mass: 300.2089
- Mol weight: 300.43

Reactions:
- 9-cis-Retinal + Oxygen + H2O <=> 9-cis-Retinoic acid + Hydrogen peroxide (R08384, EC 1.2.3.1)
- 9-cis-Retinal + NAD+ + H2O <=> 9-cis-Retinoic acid + NADH + H+ (R08385, EC 1.2.1.36)

Pathways:
- Retinol metabolism (map00830)
- Metabolic pathways (map01100)
- PPAR signaling pathway (map03320)
- Intestinal immune network for IgA production (map04672)
- Adipocytokine signaling pathway (map04920)
- Pathways in cancer (map05200)
- Small cell lung cancer (map05222)
- Non-small cell lung cancer (map05223)
- Gastric cancer (map05226)

Classification:
- Lipids > PR  Prenol lipids > PR01 Isoprenoids > PR0109 Retinoids

Comment:
- Same as: D02815

Cross-references:
- CAS: 5300-03-8
- PubChem: 17396485
- LIPIDMAPS: LMPR01090022
- PDB-CCD: 9CR[PDBj]
- NIKKAJI: J528.606I
